OR4C45 (olfactory receptor, family 4, subfamily C, member 45)
Signalling relations curated in SPIKE. Organism: Homo sapiens.

- Member of: Olfactory receptors-F4 (family)